Automatic matches of the figure's words to Homo sapiens gene names (unchecked): APP, NCSTN, IDE, LPL, APOL1, BAD, CASP9, CASP3, FADD, BID, APAF1, DCC, ATF6, TNF, CASP7

Caption: Regulation of Schisandra chinensis on Alzheimer's disease signaling pathway. Red stars represented key protein
Paper: Network pharmacology-based study on the mechanism of Schisandra chinensis for treating Alzheimer's disease. Cheng Kun, et al. Indian J Pharmacol. 2020 Mar-Apr;52(2):94-101. PMC7282681, F2
Pathway figure: Schisandra chinensis on Alzheimer's disease signaling pathway
